A human disease entry

[Genes]
  ACTA1 (actin alpha 1, skeletal muscle)
  SEPN1 (selenoprotein N)
  TPM3 (tropomyosin 3)

[Pathways]
  Cardiac muscle contraction (hsa04260)
  Adrenergic signaling in cardiomyocytes (hsa04261)

This disease is Congenital fiber type disproportion.
KEGG disease H00701
Category: Nervous system disease; Musculoskeletal disease

Congenital fiber type disproportion (CFTD) is a relatively rare subtype of congenital myopathy characterized by hypotonia and generalized muscle weakness. Pathologic diagnosis of CFTD is based on the presence of type 1 fiber hypotrophy of at least 12% in the absence of other notable pathological findings, in addition to a clinical presentation typical of congenital myopathies. CFTD is a genetically heterogenous condition with X-linked, autosomal dominant, and autosomal recessive inheritance patterns. Mutations of the ACTA1 and SEPN1 genes have been identified in a small percentage of CFTD cases, and recently mutations in the TPM3 gene were also found to cause CFTD.

[Parent group]
  Congenital myopathy

[Classification]
  Human diseases in ICD-11 classification > 08 Diseases of the nervous system > Diseases of neuromuscular junction or muscle > Primary disorders of muscles > 8C72  Congenital myopathies

[Cross-references]
  ICD-11: 8C72.1
  MeSH: C567594
  OMIM: 255310

[References]
  Clarke NF et al. Mutations in TPM3 are a common cause of congenital fiber type disproportion. Ann Neurol 63:329-37 (2008) doi:10.1002/ana.21308
  Lawlor MW et al. Mutations of tropomyosin 3 (TPM3) are common and associated with type 1 myofiber hypotrophy in congenital fiber type disproportion. Hum Mutat 31:176-83 (2010) doi:10.1002/humu.21157
